PDGF receptor signaling network

Organism: Homo sapiens
Source: NCI-Nature Pathway Interaction Database pdgf_pathway

Outcomes:
- platelet-derived growth factor receptor signaling pathway: positive regulators: PDGF-AB/PDGFRA/PDGFRB {active}
- platelet-derived growth factor receptor signaling pathway: positive regulators: PDGF-DD/PDGFRA/PDGFRB {active}
- platelet-derived growth factor receptor signaling pathway: positive regulators: PDGF-CC/PDGFRA/PDGFRB {active}

Steps (the source gives no order; links and order are inferred where one step's product is used by another):

(1) Complex assembly
Inputs: PDGF-AB {active} [extracellular region] + PDGFRA [integral to membrane] + PDGFRB [integral to membrane]
Outputs: PDGF-AB/PDGFRA/PDGFRB {active} [integral to membrane]
Where:
  PDGF-AB {active} = complex of PDGFB, PDGFA
  PDGF-AB/PDGFRA/PDGFRB {active} = complex of PDGFB, PDGFRB {O4'-phospho-L-tyrosine at 579, O4'-phospho-L-tyrosine at 581, O4'-phospho-L-tyrosine at 716, O4'-phospho-L-tyrosine at 740, O4'-phospho-L-tyrosine at 751, O4'-phospho-L-tyrosine at 763, O4'-phospho-L-tyrosine at 771, O4'-phospho-L-tyrosine at 775, O4'-phospho-L-tyrosine at 857, O4'-phospho-L-tyrosine at 1009, O4'-phospho-L-tyrosine at 1021}, PDGFA, PDGFRA {O4'-phospho-L-tyrosine at 720, O4'-phospho-L-tyrosine at 762, O4'-phospho-L-tyrosine at 768, O4'-phospho-L-tyrosine at 849, O4'-phospho-L-tyrosine at 1018}
Evidence (PubMed): 1847074, 2460450, 2836952
Leads to: platelet-derived growth factor receptor signaling pathway

(2) Complex assembly
Inputs: PDGF-BB {active} [extracellular region] + 2 PDGFRA [integral to membrane]
Outputs: PDGF-BB/PDGFRA (dimer) {active} [integral to membrane]
Where:
  PDGF-BB {active} = complex of 2 PDGFB
  PDGF-BB/PDGFRA (dimer) {active} = complex of 2 PDGFB, 2 PDGFRA {O4'-phospho-L-tyrosine at 720, O4'-phospho-L-tyrosine at 762, O4'-phospho-L-tyrosine at 768, O4'-phospho-L-tyrosine at 849, O4'-phospho-L-tyrosine at 1018}
Evidence (PubMed): 2536372, 1847074, 2544881
Leads to: step 3

(3) Complex assembly
Inputs: PDGF-BB/PDGFRA (dimer) {active}
Takes place in: integral to membrane

(4) Complex assembly
Inputs: PDGF-CC {active} [extracellular region] + PDGFRA [integral to membrane] + PDGFRB [integral to membrane]
Outputs: PDGF-CC/PDGFRA/PDGFRB {active} [integral to membrane]
Where:
  PDGF-CC {active} = complex of 2 PDGFC
  PDGF-CC/PDGFRA/PDGFRB {active} = complex of 2 PDGFC, PDGFRB {O4'-phospho-L-tyrosine at 579, O4'-phospho-L-tyrosine at 581, O4'-phospho-L-tyrosine at 716, O4'-phospho-L-tyrosine at 740, O4'-phospho-L-tyrosine at 751, O4'-phospho-L-tyrosine at 763, O4'-phospho-L-tyrosine at 771, O4'-phospho-L-tyrosine at 775, O4'-phospho-L-tyrosine at 857, O4'-phospho-L-tyrosine at 1009, O4'-phospho-L-tyrosine at 1021}, PDGFRA {O4'-phospho-L-tyrosine at 720, O4'-phospho-L-tyrosine at 762, O4'-phospho-L-tyrosine at 768, O4'-phospho-L-tyrosine at 849, O4'-phospho-L-tyrosine at 1018}
Evidence (PubMed): 11297552
Leads to: platelet-derived growth factor receptor signaling pathway

(5) Complex assembly
Inputs: PDGF-BB {active} [extracellular region] + 2 PDGFRB [integral to membrane]
Outputs: PDGF-BB/PDGFRB (dimer) {active, form 1} [integral to membrane]
Where:
  PDGF-BB/PDGFRB (dimer) {active, form 1} = complex of 2 PDGFB, 2 PDGFRB {O4'-phospho-L-tyrosine at 579, O4'-phospho-L-tyrosine at 581, O4'-phospho-L-tyrosine at 716, O4'-phospho-L-tyrosine at 740, O4'-phospho-L-tyrosine at 751, O4'-phospho-L-tyrosine at 763, O4'-phospho-L-tyrosine at 771, O4'-phospho-L-tyrosine at 775, O4'-phospho-L-tyrosine at 857, O4'-phospho-L-tyrosine at 1009, O4'-phospho-L-tyrosine at 1021}
Evidence (PubMed): 6950377, 6310551, 2850496, 2542295, 7305965, 6279660, 2836952
Leads to: step 6

(6) Complex assembly
Inputs: PDGF-BB/PDGFRB (dimer) {active, form 1}
Takes place in: integral to membrane

(7) Complex assembly
Inputs: PDGF-AB {active} [extracellular region] + 2 PDGFRA [integral to membrane]
Outputs: PDGF-AB/PDGFRA (dimer) {active} [integral to membrane]
Where:
  PDGF-AB/PDGFRA (dimer) {active} = complex of PDGFB, PDGFA, 2 PDGFRA {O4'-phospho-L-tyrosine at 720, O4'-phospho-L-tyrosine at 762, O4'-phospho-L-tyrosine at 768, O4'-phospho-L-tyrosine at 849, O4'-phospho-L-tyrosine at 1018}
Evidence (PubMed): 1847074, 2544881, 2460450
Leads to: step 8

(8) Complex assembly
Inputs: PDGF-AB/PDGFRA (dimer) {active}
Takes place in: integral to membrane

(9) Complex assembly
Inputs: PDGF-DD {active} [extracellular region] + 2 PDGFRB [integral to membrane]
Outputs: PDGF-DD/PDGFRB (dimer) {active} [integral to membrane]
Where:
  PDGF-DD {active} = complex of 2 PDGFD
  PDGF-DD/PDGFRB (dimer) {active} = complex of 2 PDGFD, 2 PDGFRB {O4'-phospho-L-tyrosine at 579, O4'-phospho-L-tyrosine at 581, O4'-phospho-L-tyrosine at 716, O4'-phospho-L-tyrosine at 740, O4'-phospho-L-tyrosine at 751, O4'-phospho-L-tyrosine at 763, O4'-phospho-L-tyrosine at 771, O4'-phospho-L-tyrosine at 775, O4'-phospho-L-tyrosine at 857, O4'-phospho-L-tyrosine at 1009, O4'-phospho-L-tyrosine at 1021}
Evidence (PubMed): 11331881, 16224065
Leads to: step 10

(10) Complex assembly
Inputs: PDGF-DD/PDGFRB (dimer) {active}
Takes place in: integral to membrane

(11) Complex assembly
Inputs: PDGF-CC {active} [extracellular region] + 2 PDGFRA [integral to membrane]
Outputs: PDGF-CC/PDGFRA (dimer) {active} [integral to membrane]
Where:
  PDGF-CC/PDGFRA (dimer) {active} = complex of 2 PDGFC, 2 PDGFRA {O4'-phospho-L-tyrosine at 720, O4'-phospho-L-tyrosine at 762, O4'-phospho-L-tyrosine at 768, O4'-phospho-L-tyrosine at 849, O4'-phospho-L-tyrosine at 1018}
Evidence (PubMed): 15361870, 11297552, 10806482
Leads to: step 12

(12) Complex assembly
Inputs: PDGF-CC/PDGFRA (dimer) {active}
Takes place in: integral to membrane

(13) Complex assembly
Inputs: PDGF-DD {active} [extracellular region] + PDGFRA [integral to membrane] + PDGFRB [integral to membrane]
Outputs: PDGF-DD/PDGFRA/PDGFRB {active} [integral to membrane]
Where:
  PDGF-DD/PDGFRA/PDGFRB {active} = complex of 2 PDGFD, PDGFRB {O4'-phospho-L-tyrosine at 579, O4'-phospho-L-tyrosine at 581, O4'-phospho-L-tyrosine at 716, O4'-phospho-L-tyrosine at 740, O4'-phospho-L-tyrosine at 751, O4'-phospho-L-tyrosine at 763, O4'-phospho-L-tyrosine at 771, O4'-phospho-L-tyrosine at 775, O4'-phospho-L-tyrosine at 857, O4'-phospho-L-tyrosine at 1009, O4'-phospho-L-tyrosine at 1021}, PDGFRA {O4'-phospho-L-tyrosine at 720, O4'-phospho-L-tyrosine at 762, O4'-phospho-L-tyrosine at 768, O4'-phospho-L-tyrosine at 849, O4'-phospho-L-tyrosine at 1018}
Evidence (PubMed): 11331881
Leads to: platelet-derived growth factor receptor signaling pathway

(14) Complex assembly
Inputs: 2 PDGFRA [integral to membrane] + PDGF-AA {active} [extracellular region]
Outputs: PDGF-AA/PDGFRA (dimer) {active} [integral to membrane]
Where:
  PDGF-AA {active} = complex of 2 PDGFA
  PDGF-AA/PDGFRA (dimer) {active} = complex of 2 PDGFA, 2 PDGFRA {O4'-phospho-L-tyrosine at 720, O4'-phospho-L-tyrosine at 762, O4'-phospho-L-tyrosine at 768, O4'-phospho-L-tyrosine at 849, O4'-phospho-L-tyrosine at 1018}
Evidence (PubMed): 1847074, 2544881, 2842148, 2172231
Leads to: step 15

(15) Complex assembly
Inputs: PDGF-AA/PDGFRA (dimer) {active}
Takes place in: integral to membrane

(16) Complex assembly
Inputs: PDGF-BB {active} [extracellular region] + PDGFRA [integral to membrane] + PDGFRB [integral to membrane]
Outputs: PDGF-BB/PDGFRA/PDGFRB {active} [integral to membrane]
Where:
  PDGF-BB/PDGFRA/PDGFRB {active} = complex of 2 PDGFB, PDGFRB {O4'-phospho-L-tyrosine at 579, O4'-phospho-L-tyrosine at 581, O4'-phospho-L-tyrosine at 716, O4'-phospho-L-tyrosine at 740, O4'-phospho-L-tyrosine at 751, O4'-phospho-L-tyrosine at 763, O4'-phospho-L-tyrosine at 771, O4'-phospho-L-tyrosine at 775, O4'-phospho-L-tyrosine at 857, O4'-phospho-L-tyrosine at 1009, O4'-phospho-L-tyrosine at 1021}, PDGFRA {O4'-phospho-L-tyrosine at 720, O4'-phospho-L-tyrosine at 762, O4'-phospho-L-tyrosine at 768, O4'-phospho-L-tyrosine at 849, O4'-phospho-L-tyrosine at 1018}
Evidence (PubMed): 2836952

Genes (6): PDGFA, PDGFB, PDGFC, PDGFD, PDGFRA, PDGFRB